Organism: Homo sapiens

Regulation collected from pathway and interaction resources:
- SRC (Proto-oncogene tyrosine-protein kinase Src) activates [this gene product] [Adhesome, CancerCellMap, Cui2007, ELM, HINT, HPRD, InnateDB, IntAct, Kinexus, Li2012, NetPath, PhosphoPoint, PhosphoSite, REACH, RLIMS-P, SIGNOR, SPIKE, Sparser, TCRcuration, Wang, dbPTM, iPTMnet, phosphoELM; PMID 10329689, 10521452, 10777553, 11149930, 11274221, 12345678, 14739300, 14963038, 19380485, 8849729, 9556630, 9560226, 10867021, 15070849, 15585656, 12231407, 12486027, 12526812, 15105428, 15166227, 15778498, 19919693, 22581436, 25349423, 31979355, 12967635, 15695828, 20001213, 20521079, 23587524, 26866924, 16713569, 10593973, 12495636, 23109003, 7529876, 12522270, 17192257, 17389395, 18083107, 19369195, 19534553, 20028775, 20381867]
- [this gene product] ([this gene product]) activates [this gene product] [HINT, HPRD, HPRD-phos, NetPath, PhosphoSite, SIGNOR, SPIKE, dbPTM, iPTMnet, phosphoELM; PMID 19358827, 25174335, 26866573, 9512511, 11337490, 17016520, 17192257, 17389395, 18088087, 18691976, 19651622, 20058876, 11493697, 9560226, 10085136, 10704819, 10880513, 11420674, 12514172, 12522270, 15105428, 17205062, 17684059, 8816475, 10867021, 12486027, 9091579, 9257837, 15166227, 17329398, 19207108, 20028775, 20381867, 20521079]
- PXN (Paxillin) activates [this gene product] [Adhesome, Cui2007, ELM, HINT, HPRD, KEGG, LMPID, Lit-BM-17, NetPath, SPIKE, Wang; PMID 11036077, 11820787, 9099734, 9366396, 9422762, 14527389, 19358827, 25174335, 32707033, 10980697, 9091579, 16713569]
- FYN (Tyrosine-protein kinase Fyn) acts on [this gene product] [Adhesome, BioGRID, ELM, HINT, HPRD, IntAct, NetPath, NetworKIN, PhosphoPoint, SPIKE, Wang; PMID 10229084, 10867021, 9091579, 9104812, 10521452, 11149930, 8849729, 32707033, 31413325, 17570479, 16713569]
- GRB2 (Growth factor receptor-bound protein 2) activates [this gene product] [Adhesome, Cui2007, HINT, HPRD, InnateDB, NetPath, SPIKE; PMID 10329689, 10354709, 10749687, 19380485, 8695788, 9560226, 9091579, 16713569]
- TGFB1I1 (Transforming growth factor beta-1-induced transcript 1 protein) activates [this gene product] [Adhesome, HINT, HPRD, Lit-BM-17, MPPI, SPIKE; PMID 11311131, 11856738, 11937718, 9422762, 9858471, 16330715, 32707033, 16713569]
- LYN (Tyrosine-protein kinase Lyn) activates [this gene product] [Adhesome, HPRD, InnateDB, NetworKIN, PhosphoPoint, TCRcuration, Wang; PMID 11311138, 18453587, 17570479, 10593973, 12495636, 23109003, 7529876]
- SYK (Tyrosine-protein kinase SYK) activates [this gene product] [Adhesome, Cui2007, HPRD, Li2012, NCI-PID, PhosphoNetworks, PhosphoPoint, PhosphoSite, Wang, iPTMnet, phosphoELM; PMID 10747947, 15105428, 8816475, 9560226, 14624447, 9727056, 9988732]
- HCK (Tyrosine-protein kinase HCK) activates [this gene product] [NetworKIN, TCRcuration, Wang; PMID 17570479, 10593973, 12495636, 23109003, 7529876]
- EGFR (Epidermal growth factor receptor) activates [this gene product] [BEL-Large-Corpus, Cui2007, HPRD, InnateDB, PhosphoPoint, REACH, SPIKE, Wang; PMID 10777553, 14963038, 29920512, 16713569]
- FGR (Tyrosine-protein kinase Fgr) activates [this gene product] [KEGG, TCRcuration, Wang; PMID 10593973, 12495636, 23109003, 7529876]
- ERBB2 (Receptor tyrosine-protein kinase erbB-2) acts on [this gene product] [HPRD, Lit-BM-17, PhosphoPoint, SPIKE; PMID 10713673, 25241761, 16713569]
- ITGB1 (Integrin beta-1) activates [this gene product] [Adhesome, CA1, Cui2007, Wang; PMID 15695828, 9022036, 9366396]
- JAK3 (Tyrosine-protein kinase JAK3) activates [this gene product] [HPRD, NetPath, PhosphoPoint, SPIKE, SignaLink3, Wang; PMID 9512511, 21071413, 23331499]
- PTPN12 (Tyrosine-protein phosphatase non-receptor type 12) inhibits [this gene product] [Adhesome, DEPOD, HPRD, HPRD-phos, SIGNOR, Wang; PMID 11337490, 12231407, 15588985]
- DLG4 (MAGUK scaffold protein DLG4) acts on [this gene product] [HPRD, REACH; PMID 12576483, 20071509]
- LCK (Tyrosine-protein kinase Lck) acts on [this gene product] [HPRD, NetPath, PhosphoPoint, SPIKE; PMID 9091579, 9257837]
- MAP3K4 (Mitogen-activated protein kinase kinase kinase 4) acts on [this gene product] [HPRD, PhosphoPoint, SPIKE; PMID 15881658, 15601262]
- PIK3CA (Phosphatidylinositol 4,5-bisphosphate 3-kinase catalytic subunit alpha isoform) activates [this gene product] [Adhesome, Cui2007, REACH, Wang; PMID 11472358, 20308428]
- PTK2 (Focal adhesion kinase 1) activates [this gene product] [Adhesome, Cui2007, HPRD, PhosphoPoint, RLIMS-P, Wang; PMID 16760434, 26866924]
- PTPN6 (Tyrosine-protein phosphatase non-receptor type 6) inhibits [this gene product] [Adhesome, HPRD, SIGNOR, Wang; PMID 10521452, 10747947]
- ASAP1 (Arf-GAP with SH3 domain, ANK repeat and PH domain-containing protein 1) activates [this gene product] [Adhesome, HPRD; PMID 12771146]
- ASAP2 (Arf-GAP with SH3 domain, ANK repeat and PH domain-containing protein 2) activates [this gene product] [Adhesome, HPRD; PMID 10022920]
- EDN1 (Endothelin-1) activates [this gene product] [Sparser, Wang; PMID 12773307]
- ERBB3 (Receptor tyrosine-protein kinase erbB-3) acts on [this gene product] [HPRD, PhosphoPoint; PMID 15499613]
- FGFR2 (Fibroblast growth factor receptor 2) acts on [this gene product] [HPRD, PhosphoPoint; PMID 15105428]
- FGFR3 (Fibroblast growth factor receptor 3) acts on [this gene product] [HPRD, PhosphoPoint, Wang; PMID 15105428]
- FLT1 (Vascular endothelial growth factor receptor 1) acts on [this gene product] [HPRD, PhosphoPoint; PMID 11751905]
- GNA13 (Guanine nucleotide-binding protein subunit alpha-13) activates [this gene product] [CA1, Cui2007, HPRD, Wang; PMID 10821841]
- HGF (Hepatocyte growth factor) acts on [this gene product] [REACH, Wang; PMID 29920512]
- IL7R (Interleukin-7 receptor subunit alpha) activates [this gene product] [HPRD, NetPath, SPIKE, Wang; PMID 10702271]
- ITGB2 (Integrin beta-2) activates [this gene product] [Adhesome, HPRD, Wang; PMID 10961871]
- ITGB3 (Integrin beta-3) activates [this gene product] [Adhesome, HPRD, Wang; PMID 11683411]
- JAK1 (Tyrosine-protein kinase JAK1) activates [this gene product] [HPRD, NetPath, PhosphoPoint, SPIKE, Wang; PMID 10702271]
- JAK2 (Tyrosine-protein kinase JAK2) acts on [this gene product] [HPRD, PhosphoPoint; PMID 11818507]
- LPAR1 (Lysophosphatidic acid receptor 1) activates [this gene product] [NCI-PID, Wang; PMID 16452634]
- LPAR2 (Lysophosphatidic acid receptor 2) activates [this gene product] [NCI-PID, Wang; PMID 16199135]
- MATK (Megakaryocyte-associated tyrosine-protein kinase) acts on [this gene product] [HPRD, PhosphoPoint, Wang; PMID 12063569]
- MET (Hepatocyte growth factor receptor) acts on [this gene product] [Cui2007, REACH, Wang; PMID 29920512]
- MYC (Myc proto-oncogene protein) inhibits [this gene product] [SPIKE; PMID 17093053]
- PDPK1 (3-phosphoinositide-dependent protein kinase 1) acts on [this gene product] [Adhesome, HPRD, PhosphoPoint, Wang; PMID 14585963]
- PRKACA (cAMP-dependent protein kinase catalytic subunit alpha) acts on [this gene product] [PhosphoSite; PMID 22802128]
- PRKCD (Protein kinase C delta type) activates [this gene product] [HPRD, PhosphoPoint, Wang; PMID 11352632]
- PTPN11 (Tyrosine-protein phosphatase non-receptor type 11) inhibits [this gene product] [Adhesome, DEPOD, HPRD, HPRD-phos, Lit-BM-17, NetPath, PhosphoSite, SIGNOR, SPIKE, Wang, iPTMnet; PMID 10880513]
- RAC1 (Ras-related C3 botulinum toxin substrate 1) activates [this gene product] [Adhesome; PMID 10592173]
- RB1CC1 (RB1-inducible coiled-coil protein 1) inhibits [this gene product] [ARN, HPRD, Lit-BM-17; PMID 10769033]
- SH3KBP1 (SH3 domain-containing kinase-binding protein 1) activates [this gene product] [Adhesome; PMID 12771190]
- ZAP70 (Tyrosine-protein kinase ZAP-70) acts on [this gene product] [HPRD, NetPath, PhosphoPoint, SPIKE; PMID 10867021]
- Signalling regulators without a cited paper, each activates [this gene product]: CALCA, CAMK2B, CDK16, CSK, GNAI1, GNB1, GNGT1, IL2RG, ITGA4, ITGAL, ITGAV, KDR, PRKCE, PRKCH, PRKCQ, RAP1B, VCAM1, VEGFA, VTN, VWF [Wang]; GNA12, NCOA2, URI1 [KEGG]; KRIT1, LAMTOR5, MAPK9, PIK3CG [Cui2007, Wang]; LIMK2 [PhosphoNetworks, Wang]; PRKCA, PRKCB, PRKCG [KEGG-MEDICUS, Wang]
- AR (Androgen receptor) regulates transcription of [this gene product] [HTRIdb, JASPAR, ReMap, DoRothEA confidence C; PMID 20610535]
- FOXP3 (Forkhead box protein P3) regulates transcription of [this gene product] [HTRIdb; PMID 20554955]
- TAL1 (T-cell acute lymphocytic leukemia protein 1) induces transcription of [this gene product] [HTRI, HTRIdb, ReMap, DoRothEA confidence B; PMID 20028976]
- hsa-miR-23b-3p targets the mRNA of [this gene product] [miRTarBase; PMID 28262617]
- hsa-miR-517a targets the mRNA of [this gene product] [miRTarBase; PMID 23142219]
- hsa-miR-517c-3p targets the mRNA of [this gene product] [miRTarBase; PMID 23142219]
- Small molecules without a cited paper, each acts on [this gene product]: 134436906, 216239, 24826799, 25102847, 3081361, 49803313, 5329102 [CancerDrugsDB]
- Phosphorylation at Ser375 by [this gene product] [HPRD, KEA, PhosphoSite, phosphoELM; PMID 17192257, 18088087, 18691976, 19651622, 20058876]
- Dephosphorylation at Tyr402 by PTPN12 [HPRD, SIGNOR; PMID 11337490, 12231407]; PTPN6 [SIGNOR; PMID 10521452]
- Phosphorylation at Tyr402 by [this gene product] [HPRD, KEA, PhosphoSite, REACH, RLIMS-P, SIGNOR, phosphoELM; PMID 11420674, 12514172, 15105428, 17205062, 17684059, 8816475, 9560226, 10851022, 11149930, 11602570, 12231407, 15970382, 16414994, 18391070, 18507841, 19680266, 20071509, 20156366, 20180987, 20507587, 21429240, 21859844, 23922106, 23936270, 24718602, 25090023, 25415317, 26084289, 26202465, 26866924, 27086609, 29438996, 9242628]; SYK [HPRD, KEA, Li2012, NCI-PID, PhosphoSite, phosphoELM; PMID 15105428, 8816475, 9560226, 14624447, 9727056, 9988732]; SRC [HPRD, KEA, Li2012, PhosphoSite, REACH, RLIMS-P, SIGNOR, Sparser, phosphoELM; PMID 15585656, 15695828, 23587524, 26866924]; PTPN6 [SIGNOR; PMID 10521452]; PTPN12 [SIGNOR; PMID 11337490]
- Dephosphorylation at Tyr579 by PTPN12 [HPRD, SIGNOR; PMID 11337490]
- Phosphorylation at Tyr579 by SRC [KEA, REACH, RLIMS-P, Sparser, dbPTM; PMID 15070849, 20001213, 26866924, 12522270, 17192257, 18083107, 19369195, 19534553]; [this gene product] [HPRD, KEA, PhosphoSite, phosphoELM; PMID 11337490, 17016520, 10085136, 10704819, 12522270]; PTPN12 [SIGNOR; PMID 11337490]
- Dephosphorylation at Tyr580 by PTPN12 [HPRD, SIGNOR; PMID 11337490]
- Phosphorylation at Tyr580 by SRC [REACH, RLIMS-P, dbPTM; PMID 20001213, 26866924, 12522270, 17389395, 18083107, 19369195, 19534553, 20028775, 20381867]; [this gene product] [HPRD, KEA, PhosphoSite, RLIMS-P, phosphoELM; PMID 11337490, 17016520, 17389395, 10085136, 10704819, 12522270, 16574377]; PTPN12 [SIGNOR; PMID 11337490]
- Phosphorylation at Ser778 by [this gene product] [HPRD, KEA, PhosphoSite; PMID 17192257]; PRKACA [PhosphoSite]
- Phosphorylation at Tyr839 by [this gene product] [KEA; PMID 10880513, 9560226]
- Dephosphorylation at Tyr864 by PTPN11 [HPRD; PMID 10880513]
- Phosphorylation at Tyr864 by PTPN11 [KEA; PMID 10880513]
- Phosphorylation at Tyr881 by [this gene product] [HPRD, KEA, PhosphoSite, phosphoELM; PMID 10880513, 9560226]; SRC [REACH, RLIMS-P, Sparser, dbPTM; PMID 12967635, 20521079]
- Dephosphorylation at Tyr906 by PTPN11 [HPRD, SIGNOR; PMID 10880513]
- Phosphorylation at Tyr906 by PTPN11 [HPRD, KEA, PhosphoSite; PMID 10880513]
- Binding partners, no direction known: ABI1 [Adhesome, Wang; PMID 12771190]; ABL1 [Adhesome, Wang; PMID 14654952]; ARHGAP26 [Adhesome, Wang; PMID 9494093, 9645946]; GAB1 [Cui2007, Wang]; ITGA1 [Cui2007, Wang]; NOP2 [Cui2007, Wang]; RHOU [Adhesome, Lit-BM-17, SPIKE; PMID 18086875]; SKAP2 [BioGRID, Lit-BM-17; PMID 12893833]; SOCS3 [BioGRID, Lit-BM-17; PMID 18507841, 9344848]

Intercellular roles and location: intracellular, intracellular intercellular related, plasma membrane, receptor
NetPath pathways: B cell receptor (BCR); Brain-derived neurotrophic factor (BDNF); Epidermal growth factor receptor (EGFR); Interleukin-2 (IL-2); Interleukin-5 (IL-5); Interleukin-6 (IL-6); Interleukin-7 (IL-7); Oncostatin-M (OSM); T Cell Receptor (TCR)
SignaLink pathways: JAK/STAT; Receptor tyrosine kinase; T-cell receptor

Target: PTK2B
Identifier: Q14289
Protein name: Protein-tyrosine kinase 2-beta